Nat8f1 (MGI:MGI:1913366)
GO-CAM causal activity model. Organism: Mus musculus.

Annotated activities:
- Nat8f1 acts causally upstream of or within negative regulation of cell adhesion [sequence alignment: PMID 11397015]
Other statements:
- Nat8f1 (located in Golgi apparatus) [sequence alignment: PMID 11397015]
- Nat8f1 (located in endoplasmic reticulum) [sequence alignment: PMID 11397015]
- Nat8f1 (located in mitochondrial inner membrane) [high throughput direct assay: PMID 12865426]
- Nat8f1 (located in not extracellular region) [sequence alignment: PMID 11397015]